MNXR180661: UDP-L-arabinose degradation

Reaction: UDP + L-arabinose + H(+) = UDP-beta-L-arabinopyranose + H2O
Mass and charge balanced.
Compounds:
- UDP (MNXM1102128; chebi:58223), C9H11N2O12P2, charge -3, SMILES O=C1C=CN([C@@H]2O[C@H](COP(=O)([O-])OP(=O)([O-])[O-])[C@@H](O)[C@H]2O)C(=O)N1
- L-arabinose (MNXM1369602; chebi:17535), C5H10O5, charge 0, SMILES OC1OC[C@H](O)[C@H](O)[C@H]1O
- H(+) (MNXM1; mnx:PROTON), H, charge 1, SMILES [H+]
- UDP-beta-L-arabinopyranose (MNXM1108369; chebi:61457), C14H20N2O16P2, charge -2, SMILES O=C1C=CN([C@@H]2O[C@H](COP(=O)([O-])OP(=O)([O-])O[C@H]3OC[C@H](O)[C@H](O)[C@H]3O)[C@@H](O)[C@H]2O)C(=O)N1
- H2O (WATER; mnx:WATER), H2O, charge 0, SMILES [H]O[H]

The same reaction in each source database:
- ModelSEED rxn34563 (UDP-L-arabinose degradation; R_UAD): H2O + UDP-L-arabinose = UDP + L-Arabinose
